Curated chemical-gene interactions, Comparative Toxicogenomics Database
Organism: organism not stated

The compound results in decreased activity of protein:
- CYP17A1 (PMID 26781511)
- CYP19A1 (PMID 15788727)

The compound affects the expression of:
- PLAUR, SERPINE1 (PMID 21788198)

The compound results in decreased expression of:
- CCL2 (PMID 21788198)

Interactions in context:
- the compound binds to and results in increased activity of AHR protein (PMID 15788727, 24389113)
- [Finasteride co-treated with the compound co-treated with vinclozolin co-treated with mono-(2-ethylhexyl)phthalate] inhibits the reaction [Metribolone results in increased activity of AR protein] (PMID 20132345)
- the compound binds to and results in decreased activity of AR protein (PMID 11884232, 15788727, 20708073)
- the compound inhibits the reaction [Metribolone results in increased activity of AR protein] (PMID 12377983, 20132345)

Compound: prochloraz (MeSH C045362)
